Reaction: L-fuculose 1-phosphate(2-) (CHEBI:57846) => (S)-lactaldehyde (CHEBI:18041) + glycerone phosphate(2-) (CHEBI:57642)

Catalytic residues:
- His155 (His155 in PDB 2fua chain A, CATH 3.40.225.10): metal ligand
- His94 (His94 in PDB 2fua chain A, CATH 3.40.225.10): metal ligand
- Glu73 (Glu73 in PDB 2fua chain A, CATH 3.40.225.10): hydrogen bond acceptor, hydrogen bond donor, proton acceptor, proton donor
- Tyr209 (Tyr209 in PDB 2fua chain A, CATH 3.40.225.10): electrostatic stabiliser, transition state stabiliser
- His92 (His92 in PDB 2fua chain A, CATH 3.40.225.10): metal ligand
- Tyr113 (Tyr113 in PDB 2fua chain A, CATH 3.40.225.10): electrostatic stabiliser, transition state stabiliser

Mechanism proposal 1 (rating 3 of 3): In the non substrate bound enzyme, Glu73, the proposed catalytic base is deprotonated and coordinated to the Zn centre. When dihydroxyacetone or 1-fructose binds, in what is assumed an open configuration, the residue is pushed aside into a non polar environment. This increases its pKa such that the residue can readily deprotonated either the C3 atom of dihydroxyacetone or O4 atom of 1-fructose of the reverse or forward reaction. Glu73 then 'delivers' the proton to the other side of the formed or broken bond, respectively.
Step 1. It is assumed that the enzyme binds the open form of the sugar. Glu73 deprotonates the substrate alcohol at the C4 position, resulting in the elimination of the ene-diolate intermediate and the formation of the product lactaldehyde.
Step 2. The ene-diolate intermediate deprotonates Glu73.
Chemical components: intermediate terminated, overall reactant used, overall product formed, native state of enzyme regenerated, bimolecular elimination, intermediate formation, proton transfer
References: (PMID:10821675); (PMID:11054289); (PMID:8515438); (PMID:8676381); (PMID:23744484); (PMID:20661960); (PMID:15299567)

The enzyme is L-fuculose-phosphate aldolase (EC 4.1.2.17), M-CSA entry 72. Reference protein: fucA (P0AB87) of Escherichia coli (strain K12).
L-fuculose-phosphate aldolase (FucA) catalyses the cleavage of L-fuculose-1-phosphate to dihydroxyacetone phosphate (DHAP) and L-lactaldehyde , a conversion from a six carbon unit to a three carbon unit. FucA is a homotetramer with 215 amino acid residues and one zinc ion per subunit. The enzymatic activity is dependent upon on the presence of a metal ion, a characteristic of the enzyme class II aldolases, to which FucA belongs. These aldolases are of great interest to synthetic chemists for the their ability to catalyse the stereoselective synthesis of sugars in a much cleaner reaction than that possible by classical organic synthesis.
